superpathway of methylglyoxal degradation

Organisms with evidence: Saccharomyces cerevisiae, Escherichia coli str. K-12 substr. MG1655, Pseudomonas putida, Bacillus subtilis subsp. subtilis str. 168, Chloroflexus aurantiacus J-10-fl, Scheffersomyces stipitis CBS 6054, Methanocaldococcus jannaschii, Azotobacter vinelandii DJ, Arabidopsis thaliana, Homo sapiens
Source: MetaCyc
The source copy stores no step order; order and directions below are inferred from shared metabolites.

Identifier: METHGLYUT-PWY
Pathway class: Aldehyde Degradation
Sub-pathways: methylglyoxal degradation IV; methylglyoxal degradation III; methylglyoxal degradation I
Linked pathways: pyruvate -> pyruvate decarboxylation to acetyl CoA I; methylglyoxal -> methylglyoxal synthase -> L-threonine degradation III (to methylglyoxal)
Expected taxonomic range: Bacteria
Key reactions: lactoylglutathione lyase; RXN-20917

Reaction steps:
1. (R)-S-lactoylglutathione <=> methylglyoxal + glutathione (EC 4.4.1.5; GLYOXI-RXN)
   enzyme: glyoxalase I [Saccharomyces cerevisiae], encoded by glo1 (YML004C); activated by Zn2+ (allosteric)
   enzyme: glyoxalase I [Escherichia coli], encoded by gloA (b1651); cofactors: Ni2+; located in cytosol
   enzyme: glyoxalase I [Pseudomonas putida], encoded by gloA (P16635)
   enzyme: glyoxalase I [Pseudomonas putida], encoded by gloA (P16635); activated by Zn2+ (allosteric)
2. methylglyoxal + NADPH + H+ => (S)-lactaldehyde + NADP+ (EC 1.1.1.283; 1.1.1.283-RXN)
   enzyme: NADPH-dependent methylglyoxal reductase [Saccharomyces cerevisiae], encoded by GRE2 (YOL151W)
   enzyme: methylglyoxal reductase [Bacillus subtilis], encoded by yvgN (BSU33400)
   enzyme: methylglyoxal reductase (NADPH-dependent), gene not recorded; activated by L-dithiothreitol, 2-mercaptoethanol, glutathione; inhibited by Co2+, p-chloromercuribenzoate, Ni2+, Cu2+, Zn2+
3. (S)-lactaldehyde + NAD+ + H2O => (S)-lactate + NADH + 2 H+ (EC 1.2.1.22; LACTALDDEHYDROG-RXN)
   enzyme: L-lactaldehyde dehydrogenase [Chloroflexus aurantiacus J-10-fl], encoded by rhaEW (A9WGG0)
   enzyme: lactaldehyde dehydrogenase [Bacillus subtilis], encoded by rhaEW (BSU31220)
   enzyme: NAD+ L-lactaldehyde dehydrogenase [Scheffersomyces stipitis], encoded by LADH (A3LNE3)
   enzyme: L-lactaldehyde dehydrogenase, gene not recorded
   enzyme: lactaldehyde dehydrogenase [Escherichia coli], encoded by aldA (b1415); activated by a sulfhydryl group; inhibited by (S)-lactaldehyde, iodoacetate, Cu2+, NADH; located in cytosol
   enzyme: lactaldehyde dehydrogenase [Methanocaldococcus jannaschii], encoded by MJ1411; inhibited by iodoacetamide, N-ethylmaleimide
   enzyme: L-lactaldehyde dehydrogenase [Azotobacter vinelandii DJ], encoded by ladh (C1DMY3)
4. an electron-transfer quinone [out] + (S)-lactate => an electron-transfer quinol [out] + pyruvate (EC 1.1.5.M6; L-LACTDEHYDROGFMN-RXN)
   enzyme: L-lactate dehydrogenase [Escherichia coli], encoded by lldD (b3605); cofactors: FMN; activated by a phospholipid; inhibited by 2-hydroxy-3-butynoate; located in inner membrane (sensu Gram-negative Bacteria)
5. H+ + methylglyoxal + NADPH => hydroxyacetone + NADP+ (EC 1.1.1.21; RXN0-4281)
   enzyme: methylglyoxal reductase [Arabidopsis thaliana], encoded by SDR2b (At2g24190), ChlADR (At3g04000)
   enzyme: methylglyoxal reductase [Arabidopsis thaliana], encoded by ChlADR (At1g54870), AKR4C9 (At2g37770); located in chloroplast
   enzyme: methylglyoxal reductase [Arabidopsis thaliana], encoded by AKR4C8 (At2g37760); located in cytosol
   enzyme: methylglyoxal reductase [Escherichia coli], encoded by dkgB (b0207), yeaE (b1781), dkgA (b3012), yqhD (b3011); located in cytosol
   enzyme: methylglyoxal reductase [Homo sapiens], encoded by AKR1B1 (P15121)
   enzyme: methylglyoxal reductase [Escherichia coli], encoded by gpr (b3001)
   follows step 1
6. hydroxyacetone + NADH + H+ <=> (S)-propane-1,2-diol + NAD+ (RXN-8632)
   enzyme: L-1,2-propanediol reductase [Homo sapiens], encoded by AKR1B1 (P15121)
   enzyme: L-1,2-propanediol dehydrogenase [Escherichia coli], encoded by gldA (b3945); located in cytosol
7. (R)-S-lactoylglutathione + H2O => H+ + glutathione + (R)-lactate (EC 3.1.2.6; GLYOXII-RXN)
   enzyme: hydroxyacylglutathione hydrolase [Escherichia coli], encoded by gloC (b0927), gloB (b0212); cofactors: Zn2+; inhibited by Cu2+; located in cytosol
   enzyme: S-lactoylglutathione hydrolase [Escherichia coli], encoded by yeiG (b2154); located in cytosol
   enzyme: glyoxalase II (cytoplasmic) [Saccharomyces cerevisiae], encoded by glo2 (YDR272W); activated by Zn2+ (allosteric); located in cytoplasm
8. an electron-transfer quinone [out] + (R)-lactate => an electron-transfer quinol [out] + pyruvate (EC 1.1.5.12; RXN-20917)
   no enzyme is linked to this step in the database

Genes (25): glo1, gloA, GRE2, yvgN, rhaEW, LADH, aldA, MJ1411, ladh, lldD, SDR2b, ChlADR, AKR4C8, dkgB, yeaE, AKR1B1, gpr, AKR4C9, dkgA, yqhD, gldA, gloC, yeiG, glo2, gloB
